MNXR114203: reaction in the MetaNetX namespace

Reaction: L-threonine (MNXM142) + tabtoxinine beta-lactam (MNXM147321) = tabtoxin (MNXM147320) + H2O (WATER)
Mass and charge balanced.
EC numbers: 3.4.-.-; 3.4.11

The same reaction in each source database:
- KEGG R10891: Tabtoxin + H2O <=> Tabtoxinine-beta-lactam + L-Threonine
- MetaCyc RXN-19255: beta-tabtoxin + H2O => tabtoxinine-beta-lactam + L-threonine
- ModelSEED rxn47716: H2O + beta-tabtoxin = L-Threonine + tabtoxinine-beta-lactam
